Fosfomycin
Rattus norvegicus, Comparative Toxicogenomics Database, MeSH D005578

Fosfomycin results in decreased expression of protein:
- Aqp5 (PMID 30031112)

Effects on cell and tissue processes:
- Fosfomycin promotes the reaction [OXT protein results in increased positive regulation of uterine smooth muscle contraction], in Uterus (PMID 30031112)
